# 7beta-hydroxy-3-oxochol-24-oyl-CoA 4-desaturase
EC 1.3.1.116
Class: Oxidoreductases > Acting on the CH-CH group of donors > With NAD+ or NADP+ as acceptor
Systematic name: 7beta-hydroxy-3-oxochol-24-oyl-CoA Delta4-oxidoreductase
Also called: baiH (gene name)

[Reaction]
- 7beta-hydroxy-3-oxochol-24-oyl-CoA + NAD+ = 7beta-hydroxy-3-oxochol-4-en-24-oyl-CoA + NADH + H+

[Reactions in KEGG]
- 7beta-Hydroxy-3-oxochol-24-oyl-CoA + NAD+ <=> 7beta-Hydroxy-3-oxochol-4-en-24-oyl-CoA + NADH + H+ (R12111)

[Substrates]
- 7beta-hydroxy-3-oxochol-24-oyl-CoA; NAD+

[Products]
- 7beta-hydroxy-3-oxochol-4-en-24-oyl-CoA; NADH; H+

[Pathways]
- Secondary bile acid biosynthesis (map00121)

[Comment]
- Contains FAD and FMN. The enzyme, characterized from the bacterium Clostridium scindens, participates in the bile acid 7alpha-dehydroxylation pathway. The enzyme catalyses the stereo-specific oxidation of its substrate and has no activity with the 7alpha anomer. cf. EC 1.3.1.115, 3-oxocholoyl-CoA 4-desaturase.

[Orthologs]
- 7beta-hydroxy-3-oxochol-24-oyl-CoA 4-desaturase (baiH, K15873)

[History]
- EC 1.3.1.116 created 2018

[References]
- Baron SF and Hylemon PB. Expression of the bile acid-inducible NADH:flavin oxidoreductase gene of Eubacterium sp. VPI 12708 in Escherichia coli. Biochim Biophys Acta 1249:145-54 (1995) PMID:7599167
- Franklund CV et al. Characterization of the baiH gene encoding a bile acid-inducible NADH:flavin oxidoreductase from Eubacterium sp. strain VPI 12708. J Bacteriol 175:3002-12 (1993) PMID:8491719
- Kang DJ et al. Clostridium scindens baiCD and baiH genes encode stereo-specific 7alpha/7beta-hydroxy-3-oxo-delta4-cholenoic acid oxidoreductases. Biochim Biophys Acta 1781:16-25 (2008) PMID:18047844
